MNXR132156: reaction in the MetaNetX namespace

Reaction: ethanol + N-benzoyl-L-tyrosine = ethyl N-benzoyl-L-tyrosinate + H2O
Mass and charge balanced.
Compounds:
- ethanol (MNXM1108092; chebi:16236), C2H6O, charge 0, SMILES CCO
- N-benzoyl-L-tyrosine (MNXM168513; chebi:90091), C16H15NO4, charge 0, SMILES O=C(N[C@@H](CC1=CC=C(O)C=C1)C(=O)O)C1=CC=CC=C1
- ethyl N-benzoyl-L-tyrosinate (MNXM167723; chebi:91051), C18H19NO4, charge 0, SMILES CCOC(=O)[C@H](CC1=CC=C(O)C=C1)NC(=O)C1=CC=CC=C1
- H2O (WATER; mnx:WATER), H2O, charge 0, SMILES [H]O[H]
EC numbers: 3.4.16.5 (carboxypeptidase C); 3.4.21; 3.4.21.62 (subtilisin)

The same reaction in each source database:
- SABIO-RK 13586: H2O + N-Benzoyl-L-tyrosine ethyl ester = Ethanol + N-Benzoyl-L-tyrosine
